Caption: Temporal changes in cellular metabolite levels related to the central metabolic pathway in a synchronized C. merolae culture. Cells were cultured in an inorganic photoautotrophic medium and subjected to an LD cycle. The metabolome at indicated time points (the onset of the second light period was defined as h 0) was examined by CE-MS. The metabolite concentration (y axis; nanomoles/milligram cellular dry weight), except for the energy charge, is shown at indicated time points (x axis). The energy charge was calculated according to the following equation: (). Each data point represents means ± standard deviations (SD) of results from three independent cultures. The red and blue arrows in the diagram indicate that the mRNA encoding the corresponding enzyme was upregulated and downregulated, respectively, during the night as described in the legend.
Paper: Day/Night Separation of Oxygenic Energy Metabolism and Nuclear DNA Replication in the Unicellular Red Alga Cyanidioschyzon merolae. Shin-ya Miyagishima, et al. mBio. 2019 Jul-Aug;10(4):e00833-19. PMC6606799, F3
Pathway figure: Temporal changes in cellular metabolite levels related to the central metabolic pathway in a synchronized C
